Kerkhoven2013 - Glycolysis and Pentose Phosphate Pathway in T.brucei - MODEL D in fructose medium (with ATP:ADP antiporter) (BioModels BIOMD0000000516)

Organism: Trypanosoma brucei
Publication: PMID 24339766
Annotated as: GO:0006098, GO:0006096

Kerkhoven2013 - Glycolysis and Pentose Phosphate Pathway in T.brucei - MODEL D in fructose medium (with ATP:ADP antiporter)
There are six models (Model A, B, C, C-fruc, D, D-fruc) described in the paper. Model A ( BIOMD0000000513 ) is the model developed originally by Achar et al. (2012) ( BIOMD0000000428 ), which describes glycolysis in T.brucei. This glycolysis model is extended to include pentose phosphate pathway (PPP), which is Model B (( BIOMD0000000514 ). Model B is further extended to include glycosomal ribokinase, leading to Model C ( BIOMD0000000510 ). Model D ( BIOMD0000000511 ) is again an extension of Model B, which includes an ATP:ADP antiporter. Model C-fruc ( BIOMD0000000515 ) and Model D-fruc ( BIOMD0000000516 ) are extensions of Model C and D, respectively, which includes fructose transporter and its subsequent utilizing reactions. This model correspond to Model D-fruc of the paper.
This model is described in the article:
Handling uncertainty in dynamic models: the pentose phosphate pathway in Trypanosoma brucei.
Kerkhoven EJ, Achcar F, Alibu VP, Burchmore RJ, Gilbert IH, Trybiło M, Driessen NN, Gilbert D, Breitling R, Bakker BM, Barrett MP.
PLoS Comput Biol. 2013 Dec;9(12):e1003371.
Abstract:
Dynamic models of metabolism can be useful in identifying potential drug targets, especially in unicellular organisms. A model of glycolysis in the causative agent of human African trypanosomiasis, Trypanosoma brucei, has already shown the utility of this approach. Here we add the pentose phosphate pathway (PPP) of T. brucei to the glycolytic model. The PPP is localized to both the cytosol and the glycosome and adding it to the glycolytic model without further adjustments leads to a draining of the essential bound-phosphate moiety within the glycosome. This phosphate "leak" must be resolved for the model to be a reasonable representation of parasite physiology. Two main types of theoretical solution to the problem could be identified: (i) including additional enzymatic reactions in the glycosome, or (ii) adding a mechanism to transfer bound phosphates between cytosol and glycosome. One example of the first type of solution would be the presence of a glycosomal ribokinase to regenerate ATP from ribose 5-phosphate and ADP. Experimental characterization of ribokinase in T. brucei showed that very low enzyme levels are sufficient for parasite survival, indicating that other mechanisms are required in controlling the phosphate leak. Examples of the second type would involve the presence of an ATP:ADP exchanger or recently described permeability pores in the glycosomal membrane, although the current absence of identified genes encoding such molecules impedes experimental testing by genetic manipulation. Confronted with this uncertainty, we present a modeling strategy that identifies robust predictions in the context of incomplete system characterization. We illustrate this strategy by exploring the mechanism underlying the essential function of one of the PPP enzymes, and validate it by confirming the model predictions experimentally.

Compartments: cytosol (size 5.4549) GO:0005829; glycosome (size 0.2451) GO:0020015; default (size 1) GO:0005623

Species
- Fru_e [default]: initial 5; fixed; CHEBI:28757
- _2PGA_c [cytosol]: initial 0.1; PubChem 59
- Fru_g [glycosome]: initial 0.1; CHEBI:28757
- Fru_c [cytosol]: initial 0.1; CHEBI:28757
- DHAP_c [cytosol]: initial 2.23133; CHEBI:57642
- ATP_g [glycosome]: initial 0.2405; CHEBI:15422
- DHAP_g [glycosome]: initial 8.48313; CHEBI:57642
- ADP_g [glycosome]: initial 1.519; CHEBI:16761
- Glc6P_g [glycosome]: initial 0.5; CHEBI:4170
- ADP_c [cytosol]: initial 1.3165; CHEBI:16761
- _3PGA_c [cytosol]: initial 0.1; CHEBI:17794
- Fru6P_g [glycosome]: initial 0.5; PubChem 444848
- Fru6P_c [cytosol]: initial 0.9; fixed; PubChem 444848
- Pi_g [glycosome]: initial 0; fixed; CHEBI:28874
- O2_c [default]: initial 1; fixed; CHEBI:15379
- NADP_c [cytosol]: initial 0.1; CHEBI:18009
- ATP_c [cytosol]: initial 0.3417; CHEBI:15422
- NADP_g [glycosome]: initial 0.1; CHEBI:18009
- _6PG_g [glycosome]: initial 0.0841958; CHEBI:48928
- CO2_c [cytosol]: initial 0; fixed; CHEBI:16526
- Rul5P_c [cytosol]: initial 0.41282; CHEBI:58121
- _6PG_c [cytosol]: initial 0.0841958; CHEBI:48928
- Rul5P_g [glycosome]: initial 0.41282; CHEBI:58121
- Glc6P_c [cytosol]: initial 0.5; CHEBI:4170
- Rib5P_c [cytosol]: initial 0.01; fixed; CHEBI:58273
- _13BPGA_g [glycosome]: initial 0.5; PubChem 683
- Glc_c [cytosol]: initial 0.1; CHEBI:17234
- Rib5P_g [glycosome]: initial 0.01; fixed; CHEBI:58273
- Glc_g [glycosome]: initial 0.1; CHEBI:17234
- Glc_e [default]: initial 5; fixed; CHEBI:17234
- NADPH_g [glycosome]: initial 3.9; CHEBI:16474
- NADPH_c [cytosol]: initial 3.9; CHEBI:16474
- Pyr_c [cytosol]: initial 10; CHEBI:15361
- Pyr_e [default]: initial 0; fixed; CHEBI:15361
- NAD_g [glycosome]: initial 2; CHEBI:13389
- Fru16BP_g [glycosome]: initial 10; CHEBI:40595
- GA3P_g [glycosome]: initial 2.5; CHEBI:17138
- Gly_e [default]: initial 0; fixed; CHEBI:17754
- TSH2_c [cytosol]: initial 0.01; BTO:0035490; CHEBI:35490
- CO2_g [glycosome]: initial 0; fixed; CHEBI:16526
- Gly3P_c [cytosol]: initial 2.76867; CHEBI:14336
- Gly3P_g [glycosome]: initial 10.5169; CHEBI:14336
- _6PGL_c [cytosol]: initial 0.0795278; UniProt Q9GRG6
- TS2_c [cytosol]: initial 0.37; CHEBI:17842
- _6PGL_g [glycosome]: initial 0.0795278
- PEP_c [cytosol]: initial 1; CHEBI:18021
- AMP_g [glycosome]: initial 4.2405; CHEBI:16027
- _3PGA_g [glycosome]: initial 0.1; CHEBI:17794
- AMP_c [cytosol]: initial 2.2418; CHEBI:16027
- NADH_g [glycosome]: initial 2; CHEBI:16908

Reactions
1. TPI_g: DHAP_g [glycosome] <=> GA3P_g [glycosome]
   modifiers: DHAP_g [glycosome], GA3P_g [glycosome]
   rate = v1sub1prod(TPI_g_Vmax, TPI_g_Keq, DHAP_g, TPI_g_KmDHAP, GA3P_g, TPI_g_KmGA3P)
   with TPI_g_Vmax = 999.3, TPI_g_Keq = 0.046, TPI_g_KmDHAP = 1.2, TPI_g_KmGA3P = 0.25
2. PYK_c: PEP_c [cytosol] + ADP_c [cytosol] <=> Pyr_c [cytosol] + ATP_c [cytosol]
   modifiers: ADP_c [cytosol], Pyr_c [cytosol], ATP_c [cytosol], PEP_c [cytosol]
   rate = PYK_c_Vmax * ADP_c * (1 - Pyr_c * ATP_c / (PYK_c_Keq * PEP_c * ADP_c)) * (PEP_c / (PYK_c_KmPEP * (1 + ADP_c / PYK_c_KiADP + ATP_c / PYK_c_KiATP)))^PYK_c_n / (PYK_c_KmADP * (1 + (PEP_c / (PYK_c_KmPEP * (1 + ADP_c / PYK_c_KiADP + ATP_c / PYK_c_KiATP)))^PYK_c_n + Pyr_c / PYK_c_KmPyr) * (1 + ADP_c / PYK_c_KmADP + ATP_c / PYK_c_KmATP))
   with PYK_c_Vmax = 1020, PYK_c_KmPEP = 0.34, PYK_c_KiATP = 0.57, PYK_c_KiADP = 0.64, PYK_c_n = 2.5, PYK_c_KmADP = 0.114, PYK_c_Keq = 10800, PYK_c_KmPyr = 50, PYK_c_KmATP = 15
3. PFK_g: ATP_g [glycosome] + Fru6P_g [glycosome] <=> Fru16BP_g [glycosome] + ADP_g [glycosome]
   modifiers: Fru6P_g [glycosome], ATP_g [glycosome], Fru16BP_g [glycosome], ADP_g [glycosome]
   rate = PFK_g_Vmax * PFK_g_Ki1 * Fru6P_g * ATP_g * (1 - Fru16BP_g * ADP_g / (PFK_g_Keq * Fru6P_g * ATP_g)) / (PFK_g_KmFru6P * PFK_g_KmATP * (Fru16BP_g + PFK_g_Ki1) * (PFK_g_KsATP / PFK_g_KmATP + Fru6P_g / PFK_g_KmFru6P + ATP_g / PFK_g_KmATP + ADP_g / PFK_g_KmADP + Fru16BP_g * ADP_g / (PFK_g_KmADP * PFK_g_Ki2) + Fru6P_g * ATP_g / (PFK_g_KmFru6P * PFK_g_KmATP)))
   with PFK_g_Vmax = 1708, PFK_g_Ki1 = 15.8, PFK_g_KmFru6P = 0.999, PFK_g_KmATP = 0.0648, PFK_g_Keq = 1035, PFK_g_KsATP = 0.0393, PFK_g_KmADP = 1, PFK_g_Ki2 = 10.7
4. G6PDH_g: Glc6P_g [glycosome] + NADP_g [glycosome] <=> _6PGL_g [glycosome] + NADPH_g [glycosome]
   modifiers: Glc6P_g [glycosome], NADP_g [glycosome], _6PGL_g [glycosome], NADPH_g [glycosome]
   rate = v2sub2prod(G6PDH_g_Vmax, G6PDH_g_Keq, Glc6P_g, G6PDH_g_KmGlc6P, NADP_g, G6PDH_g_KmNADP, _6PGL_g, G6PDH_g_Km6PGL, NADPH_g, G6PDH_g_KmNADPH)
   with G6PDH_g_Vmax = 8.4, G6PDH_g_Keq = 5.02, G6PDH_g_KmGlc6P = 0.058, G6PDH_g_KmNADP = 0.0094, G6PDH_g_Km6PGL = 0.04, G6PDH_g_KmNADPH = 0.0001
5. PGAM_c: _3PGA_c [cytosol] <=> _2PGA_c [cytosol]
   modifiers: _3PGA_c [cytosol], _2PGA_c [cytosol]
   rate = v1sub1prod(PGAM_c_Vmax, PGAM_c_Keq, _3PGA_c, PGAM_c_Km3PGA, _2PGA_c, PGAM_c_Km2PGA)
   with PGAM_c_Vmax = 225, PGAM_c_Keq = 0.17, PGAM_c_Km3PGA = 0.15, PGAM_c_Km2PGA = 0.16
6. PyrT_c: Pyr_c [cytosol] => Pyr_e [default]
   modifier: Pyr_c [cytosol]
   rate = v1sub(PyrT_c_Vmax, Pyr_c, PyrT_c_KmPyr)
   with PyrT_c_Vmax = 230, PyrT_c_KmPyr = 1.96
7. G6PDH_c: Glc6P_c [cytosol] + NADP_c [cytosol] <=> NADPH_c [cytosol] + _6PGL_c [cytosol]
   modifiers: Glc6P_c [cytosol], NADP_c [cytosol], _6PGL_c [cytosol], NADPH_c [cytosol]
   rate = v2sub2prod(G6PDH_c_Vmax, G6PDH_c_Keq, Glc6P_c, G6PDH_c_KmGlc6P, NADP_c, G6PDH_c_KmNADP, _6PGL_c, G6PDH_c_Km6PGL, NADPH_c, G6PDH_c_KmNADPH)
   with G6PDH_c_Vmax = 8.4, G6PDH_c_Keq = 5.02, G6PDH_c_KmGlc6P = 0.058, G6PDH_c_KmNADP = 0.0094, G6PDH_c_Km6PGL = 0.04, G6PDH_c_KmNADPH = 0.0001
8. ENO_c: _2PGA_c [cytosol] <=> PEP_c [cytosol]
   modifiers: _2PGA_c [cytosol], PEP_c [cytosol]
   rate = v1sub1prod(ENO_c_Vmax, ENO_c_Keq, _2PGA_c, ENO_c_Km2PGA, PEP_c, ENO_c_KmPEP)
   with ENO_c_Vmax = 598, ENO_c_Keq = 4.17, ENO_c_Km2PGA = 0.054, ENO_c_KmPEP = 0.24
9. HXK_g: ATP_g [glycosome] + Glc_g [glycosome] <=> Glc6P_g [glycosome] + ADP_g [glycosome]
   modifiers: Fru_g [glycosome] (lowers the rate), Fru6P_g [glycosome] (lowers the rate), Glc_g [glycosome], ATP_g [glycosome], Glc6P_g [glycosome], ADP_g [glycosome]
   rate = v2sub2prod_compinhib(HXK_g_Vmax, HXK_g_Keq, Glc_g, HXK_g_KmGlc, ATP_g, HXK_g_KmATP, Glc6P_g, HXK_g_KmGlc6P, ADP_g, HXK_g_KmADP, Fru_g, HXK_g_KiFru, Fru6P_g, HXK_g_KiFru6P)
   with HXK_g_Vmax = 1774.68, HXK_g_Keq = 759, HXK_g_KmGlc = 0.1, HXK_g_KmATP = 0.116, HXK_g_KmGlc6P = 2.7, HXK_g_KmADP = 0.126, HXK_g_KiFru = 0.35, HXK_g_KiFru6P = 2.7
10. _3PGAT_g: _3PGA_g [glycosome] <=> _3PGA_c [cytosol]
   modifiers: _3PGA_g [glycosome], _3PGA_c [cytosol]
   rate = mass_action_rev(_3PGAT_g_k, _3PGA_g, _3PGAT_g_k, _3PGA_c)
   with _3PGAT_g_k = 250
11. NADPHu_c: NADPH_c [cytosol] <=> NADP_c [cytosol]
   modifier: NADPH_c [cytosol]
   rate = mass_action_irrev(NADPHu_c_k, NADPH_c)
   with NADPHu_c_k = 2
12. HXK_c: Glc_c [cytosol] + ATP_c [cytosol] <=> Glc6P_c [cytosol] + ADP_c [cytosol]
   modifiers: Fru_c [cytosol] (lowers the rate), Fru6P_c [cytosol] (lowers the rate), Glc_c [cytosol], ATP_c [cytosol], Glc6P_c [cytosol], ADP_c [cytosol]
   rate = v2sub2prod_compinhib(HXK_c_Vmax, HXK_c_Keq, Glc_c, HXK_c_KmGlc, ATP_c, HXK_c_KmATP, Glc6P_c, HXK_c_KmGlc6P, ADP_c, HXK_c_KmADP, Fru_c, HXK_c_KiFru, Fru6P_c, HXK_c_KiFru6P)
   with HXK_c_Vmax = 154.32, HXK_c_Keq = 759, HXK_c_KmGlc = 0.1, HXK_c_KmATP = 0.116, HXK_c_KmGlc6P = 2.7, HXK_c_KmADP = 0.126, HXK_c_KiFru = 0.35, HXK_c_KiFru6P = 2.7
13. NADPHu_g: NADPH_g [glycosome] => NADP_g [glycosome]
   modifier: NADPH_g [glycosome]
   rate = mass_action_irrev(NADPHu_g_k, NADPH_g)
   with NADPHu_g_k = 2
14. HXKfru_g: Fru_g [glycosome] + ATP_g [glycosome] <=> ADP_g [glycosome] + Fru6P_g [glycosome]
   modifiers: Glc_g [glycosome] (lowers the rate), Glc6P_g [glycosome] (lowers the rate), Fru_g [glycosome], ATP_g [glycosome], Fru6P_g [glycosome], ADP_g [glycosome]
   rate = v2sub2prod_compinhib(HXKfru_g_Vmax, HXKfru_g_Keq, Fru_g, HXKfru_g_KmFru, ATP_g, HXKfru_g_KmATP, Fru6P_g, HXKfru_g_KmFru6P, ADP_g, HXKfru_g_KmADP, Glc_g, HXKfru_g_KiGlc, Glc6P_g, HXKfru_g_KiGlc6P)
   with HXKfru_g_Vmax = 1774.68, HXKfru_g_Keq = 631, HXKfru_g_KmFru = 0.35, HXKfru_g_KmATP = 0.116, HXKfru_g_KmFru6P = 2.7, HXKfru_g_KmADP = 0.126, HXKfru_g_KiGlc = 0.1, HXKfru_g_KiGlc6P = 2.7
15. G6PP_c: Glc6P_c [cytosol] <=> Glc_c [cytosol]
   modifiers: Glc6P_c [cytosol], Glc_c [cytosol]
   rate = v1sub1prod(G6PP_c_Vmax, G6PP_c_Keq, Glc6P_c, G6PP_c_KmGlc6P, Glc_c, G6PP_c_KmGlc)
   with G6PP_c_Vmax = 28, G6PP_c_Keq = 263, G6PP_c_KmGlc6P = 5.6, G6PP_c_KmGlc = 5.6
16. AK_c: 2 ADP_c [cytosol] <=> AMP_c [cytosol] + ATP_c [cytosol]
   modifiers: ADP_c [cytosol], AMP_c [cytosol], ATP_c [cytosol]
   rate = vAK(ADP_c, AMP_c, ATP_c, AK_c_k1, AK_c_k2)
   with AK_c_k1 = 480, AK_c_k2 = 1000
17. PGI_g: Glc6P_g [glycosome] <=> Fru6P_g [glycosome]
   modifiers: _6PG_g [glycosome] (lowers the rate), Glc6P_g [glycosome], Fru6P_g [glycosome]
   rate = PGI_g_Vmax * Glc6P_g * (1 - Fru6P_g / (PGI_g_Keq * Glc6P_g)) / (PGI_g_KmGlc6P * (1 + Glc6P_g / PGI_g_KmGlc6P + Fru6P_g / PGI_g_KmFru6P + _6PG_g / PGI_g_Ki6PG))
   with PGI_g_Vmax = 1305, PGI_g_KmGlc6P = 0.4, PGI_g_Keq = 0.457, PGI_g_KmFru6P = 0.12, PGI_g_Ki6PG = 0.14
18. HXKfru_c: Fru_c [cytosol] + ATP_c [cytosol] <=> ADP_c [cytosol] + Fru6P_c [cytosol]
   modifiers: Glc_c [cytosol] (lowers the rate), Glc6P_c [cytosol] (lowers the rate), Fru_c [cytosol], ATP_c [cytosol], Fru6P_c [cytosol], ADP_c [cytosol]
   rate = v2sub2prod_compinhib(HXKfru_c_Vmax, HXKfru_c_Keq, Fru_c, HXKfru_c_KmFru, ATP_c, HXKfru_c_KmATP, Fru6P_c, HXKfru_c_KmFru6P, ADP_c, HXKfru_c_KmADP, Glc_c, HXKfru_c_KiGlc, Glc6P_c, HXKfru_c_KiGlc6P)
   with HXKfru_c_Vmax = 154.32, HXKfru_c_Keq = 631, HXKfru_c_KmFru = 0.35, HXKfru_c_KmATP = 0.116, HXKfru_c_KmFru6P = 2.7, HXKfru_c_KmADP = 0.126, HXKfru_c_KiGlc = 0.1, HXKfru_c_KiGlc6P = 2.7
19. TOX_c: TSH2_c [cytosol] => TS2_c [cytosol]
   modifier: TSH2_c [cytosol]
   rate = mass_action_irrev(TOX_c_k, TSH2_c)
   with TOX_c_k = 2
20. GDA_g: Gly3P_g [glycosome] + DHAP_c [cytosol] <=> Gly3P_c [cytosol] + DHAP_g [glycosome]
   modifiers: Gly3P_g [glycosome], DHAP_c [cytosol], Gly3P_c [cytosol], DHAP_g [glycosome]
   rate = Gly3P_g * GDA_g_k * DHAP_c - Gly3P_c * GDA_g_k * DHAP_g
   with GDA_g_k = 600
21. ATPT_g: ADP_g [glycosome] + ATP_c [cytosol] <=> ATP_g [glycosome] + ADP_c [cytosol]
   modifiers: ADP_g [glycosome], ATP_c [cytosol], ADP_c [cytosol], ATP_g [glycosome]
   rate = v2sub2prod(ATPT_g_Vmax, ATPT_g_Keq, ADP_g, ATPT_g_KmADP, ATP_c, ATPT_g_KmATP, ADP_c, ATPT_g_KmADP, ATP_g, ATPT_g_KmATP)
   with ATPT_g_Vmax = 1.5, ATPT_g_Keq = 1, ATPT_g_KmADP = 0.02, ATPT_g_KmATP = 0.02
22. PGL_c: _6PGL_c [cytosol] <=> _6PG_c [cytosol]
   modifiers: _6PGL_c [cytosol], _6PG_c [cytosol]
   rate = PGL_c_k * cytosol * (_6PGL_c - _6PG_c / PGL_c_Keq) + v1sub1prod(PGL_c_Vmax, PGL_c_Keq, _6PGL_c, PGL_c_Km6PGL, _6PG_c, PGL_c_Km6PG)
   with PGL_c_Vmax = 28, PGL_c_Keq = 20000, PGL_c_Km6PGL = 0.05, PGL_c_Km6PG = 0.05, PGL_c_k = 0.055
23. FruT_c: Fru_e [default] <=> Fru_c [cytosol]
   modifiers: Fru_e [default], Fru_c [cytosol]
   rate = FruT_c_Vmax * (Fru_e - Fru_c) / (FruT_c_KmFru + Fru_e + Fru_c + FruT_c_alpha * Fru_e * Fru_c / FruT_c_KmFru)
   with FruT_c_Vmax = 69.1, FruT_c_KmFru = 3.91, FruT_c_alpha = 0.75
24. AK_g: 2 ADP_g [glycosome] <=> AMP_g [glycosome] + ATP_g [glycosome]
   modifiers: ADP_g [glycosome], AMP_g [glycosome], ATP_g [glycosome]
   rate = vAK(ADP_g, AMP_g, ATP_g, AK_g_k1, AK_g_k2)
   with AK_g_k1 = 480, AK_g_k2 = 1000
25. _6PGDH_c: NADP_c [cytosol] + _6PG_c [cytosol] <=> CO2_c [cytosol] + NADPH_c [cytosol] + Rul5P_c [cytosol]
   modifiers: _6PG_c [cytosol], NADP_c [cytosol], Rul5P_c [cytosol], NADPH_c [cytosol]
   rate = v2sub2prod(_6PGDH_c_Vmax, _6PGDH_c_Keq, _6PG_c, _6PGDH_c_Km6PG, NADP_c, _6PGDH_c_KmNADP, Rul5P_c, _6PGDH_c_KmRul5P, NADPH_c, _6PGDH_c_KmNADPH)
   with _6PGDH_c_Vmax = 10.6, _6PGDH_c_Keq = 47, _6PGDH_c_Km6PG = 0.0035, _6PGDH_c_KmNADP = 0.001, _6PGDH_c_KmRul5P = 0.03, _6PGDH_c_KmNADPH = 0.0006
26. PPI_c: Rul5P_c [cytosol] <=> Rib5P_c [cytosol]
   modifiers: Rul5P_c [cytosol], Rib5P_c [cytosol]
   rate = v1sub1prod(PPI_c_Vmax, PPI_c_Keq, Rul5P_c, PPI_c_KmRul5P, Rib5P_c, PPI_c_KmRib5P)
   with PPI_c_Vmax = 72, PPI_c_Keq = 5.6, PPI_c_KmRul5P = 1.4, PPI_c_KmRib5P = 4
27. PPI_g: Rul5P_g [glycosome] <=> Rib5P_g [glycosome]
   modifiers: Rul5P_g [glycosome], Rib5P_g [glycosome]
   rate = v1sub1prod(PPI_g_Vmax, PPI_g_Keq, Rul5P_g, PPI_g_KmRul5P, Rib5P_g, PPI_g_KmRib5P)
   with PPI_g_Vmax = 72, PPI_g_Keq = 5.6, PPI_g_KmRul5P = 1.4, PPI_g_KmRib5P = 4
28. _6PGDH_g: _6PG_g [glycosome] + NADP_g [glycosome] <=> Rul5P_g [glycosome] + CO2_g [glycosome] + NADPH_g [glycosome]
   modifiers: _6PG_g [glycosome], NADP_g [glycosome], Rul5P_g [glycosome], NADPH_g [glycosome]
   rate = v2sub2prod(_6PGDH_g_Vmax, _6PGDH_g_Keq, _6PG_g, _6PGDH_g_Km6PG, NADP_g, _6PGDH_g_KmNADP, Rul5P_g, _6PGDH_g_KmRul5P, NADPH_g, _6PGDH_g_KmNADPH)
   with _6PGDH_g_Vmax = 10.6, _6PGDH_g_Keq = 47, _6PGDH_g_Km6PG = 0.0035, _6PGDH_g_KmNADP = 0.001, _6PGDH_g_KmRul5P = 0.03, _6PGDH_g_KmNADPH = 0.0006
29. GlcT_g: Glc_c [cytosol] <=> Glc_g [glycosome]
   modifiers: Glc_c [cytosol], Glc_g [glycosome]
   rate = mass_action_rev(GlcT_g_k1, Glc_c, GlcT_g_k2, Glc_g)
   with GlcT_g_k1 = 250000, GlcT_g_k2 = 250000
30. GlcT_c: Glc_e [default] <=> Glc_c [cytosol]
   modifiers: Glc_e [default], Glc_c [cytosol]
   rate = GlcT_c_Vmax * (Glc_e - Glc_c) / (GlcT_c_KmGlc + Glc_e + Glc_c + GlcT_c_alpha * Glc_e * Glc_c / GlcT_c_KmGlc)
   with GlcT_c_Vmax = 111.7, GlcT_c_KmGlc = 1, GlcT_c_alpha = 0.75
31. PGL_g: _6PGL_g [glycosome] <=> _6PG_g [glycosome]
   modifiers: _6PGL_g [glycosome], _6PG_g [glycosome]
   rate = glycosome * PGL_g_k * (_6PGL_g - _6PG_g / PGL_g_Keq) + v1sub1prod(PGL_g_Vmax, PGL_g_Keq, _6PGL_g, PGL_g_Km6PGL, _6PG_g, PGL_g_Km6PG)
   with PGL_g_Vmax = 5, PGL_g_Keq = 20000, PGL_g_Km6PGL = 0.05, PGL_g_Km6PG = 0.05, PGL_g_k = 0.055
32. TR_c: TS2_c [cytosol] + NADPH_c [cytosol] <=> NADP_c [cytosol] + TSH2_c [cytosol]
   modifiers: TS2_c [cytosol], NADPH_c [cytosol], TSH2_c [cytosol], NADP_c [cytosol]
   rate = v2sub2prod(TR_c_Vmax, TR_c_Keq, TS2_c, TR_c_KmTS2, NADPH_c, TR_c_KmNADPH, TSH2_c, TR_c_KmTSH2, NADP_c, TR_c_KmNADP)
   with TR_c_Vmax = 252, TR_c_Keq = 434, TR_c_KmTS2 = 0.0069, TR_c_KmNADPH = 0.00077, TR_c_KmTSH2 = 0.0018, TR_c_KmNADP = 0.081
33. PGK_g: _13BPGA_g [glycosome] + ADP_g [glycosome] <=> _3PGA_g [glycosome] + ATP_g [glycosome]
   modifiers: _13BPGA_g [glycosome], ADP_g [glycosome], _3PGA_g [glycosome], ATP_g [glycosome]
   rate = v2sub2prod(PGK_g_Vmax, PGK_g_Keq, _13BPGA_g, PGK_g_Km13BPGA, ADP_g, PGK_g_KmADP, _3PGA_g, PGK_g_Km3PGA, ATP_g, PGK_g_KmATP)
   with PGK_g_Vmax = 2862, PGK_g_Keq = 3377, PGK_g_Km13BPGA = 0.003, PGK_g_KmADP = 0.1, PGK_g_Km3PGA = 1.62, PGK_g_KmATP = 0.29
34. G3PDH_g: NADH_g [glycosome] + DHAP_g [glycosome] <=> Gly3P_g [glycosome] + NAD_g [glycosome]
   modifiers: DHAP_g [glycosome], NADH_g [glycosome], Gly3P_g [glycosome], NAD_g [glycosome]
   rate = v2sub2prod(G3PDH_g_Vmax, G3PDH_g_Keq, DHAP_g, G3PDH_g_KmDHAP, NADH_g, G3PDH_g_KmNADH, Gly3P_g, G3PDH_g_KmGly3P, NAD_g, G3PDH_g_KmNAD)
   with G3PDH_g_Vmax = 465, G3PDH_g_Keq = 17085, G3PDH_g_KmDHAP = 0.1, G3PDH_g_KmNADH = 0.01, G3PDH_g_KmGly3P = 2, G3PDH_g_KmNAD = 0.4
35. FruT_g: Fru_c [cytosol] <=> Fru_g [glycosome]
   modifiers: Fru_c [cytosol], Fru_g [glycosome]
   rate = mass_action_rev(FruT_g_k1, Fru_c, FruT_g_k2, Fru_g)
   with FruT_g_k1 = 250000, FruT_g_k2 = 250000
36. ATPu_c: ATP_c [cytosol] => ADP_c [cytosol]
   modifiers: ATP_c [cytosol], ADP_c [cytosol]
   rate = ATPu_c_k * ATP_c / ADP_c
   with ATPu_c_k = 50
37. GK_g: Gly3P_g [glycosome] + ADP_g [glycosome] <=> Gly_e [default] + ATP_g [glycosome]
   modifiers: Gly3P_g [glycosome], ADP_g [glycosome], Gly_e [default], ATP_g [glycosome]
   rate = v2sub2prod(GK_g_Vmax, GK_g_Keq, Gly3P_g, GK_g_KmGly3P, ADP_g, GK_g_KmADP, Gly_e, GK_g_KmGly, ATP_g, GK_g_KmATP)
   with GK_g_Vmax = 200, GK_g_Keq = 0.000837, GK_g_KmGly3P = 3.83, GK_g_KmADP = 0.56, GK_g_KmGly = 0.44, GK_g_KmATP = 0.24
38. ALD_g: Fru16BP_g [glycosome] <=> GA3P_g [glycosome] + DHAP_g [glycosome]
   modifiers: ATP_g [glycosome] (lowers the rate), ADP_g [glycosome] (lowers the rate), AMP_g [glycosome] (lowers the rate), Fru16BP_g [glycosome], GA3P_g [glycosome], DHAP_g [glycosome]
   rate = ALD_g_Vmax * Fru16BP_g * (1 - GA3P_g * DHAP_g / (Fru16BP_g * ALD_g_Keq)) / (ALD_g_KmFru16BP * (1 + ATP_g / ALD_g_KiATP + ADP_g / ALD_g_KiADP + AMP_g / ALD_g_KiAMP) * (1 + GA3P_g / ALD_g_KmGA3P + DHAP_g / ALD_g_KmDHAP + Fru16BP_g / (ALD_g_KmFru16BP * (1 + ATP_g / ALD_g_KiATP + ADP_g / ALD_g_KiADP + AMP_g / ALD_g_KiAMP)) + GA3P_g * DHAP_g / (ALD_g_KmGA3P * ALD_g_KmDHAP) + Fru16BP_g * GA3P_g / (ALD_g_KmFru16BP * ALD_g_KiGA3P * (1 + ATP_g / ALD_g_KiATP + ADP_g / ALD_g_KiADP + AMP_g / ALD_g_KiAMP))))
   with ALD_g_Vmax = 560, ALD_g_KmFru16BP = 0.009, ALD_g_KiATP = 0.68, ALD_g_KiADP = 1.51, ALD_g_KiAMP = 3.65, ALD_g_Keq = 0.084, ALD_g_KmGA3P = 0.067, ALD_g_KmDHAP = 0.015, ALD_g_KiGA3P = 0.098
39. GAPDH_g: GA3P_g [glycosome] + NAD_g [glycosome] + Pi_g [glycosome] <=> NADH_g [glycosome] + _13BPGA_g [glycosome]
   modifiers: GA3P_g [glycosome], NAD_g [glycosome], _13BPGA_g [glycosome], NADH_g [glycosome]
   rate = v2sub2prod(GAPDH_g_Vmax, GAPDH_g_Keq, GA3P_g, GAPDH_g_KmGA3P, NAD_g, GAPDH_g_KmNAD, _13BPGA_g, GAPDH_g_Km13BPGA, NADH_g, GAPDH_g_KmNADH)
   with GAPDH_g_Vmax = 720.9, GAPDH_g_Keq = 0.066, GAPDH_g_KmGA3P = 0.15, GAPDH_g_KmNAD = 0.45, GAPDH_g_Km13BPGA = 0.1, GAPDH_g_KmNADH = 0.02
40. GPO_c: Gly3P_c [cytosol] => DHAP_c [cytosol]
   modifier: Gly3P_c [cytosol]
   rate = v1sub(GPO_c_Vmax, Gly3P_c, GPO_c_KmGly3P)
   with GPO_c_Vmax = 368, GPO_c_KmGly3P = 1.7

Functions
- vAK(ADP, AMP, ATP, k1, k2) = k1 * ADP^2 - AMP * ATP * k2
- v2sub2prod(Vfmax, Keq, S1, Ks1, S2, Ks2, P1, Kp1, P2, Kp2) = Vfmax * S1 * S2 * (1 - P1 * P2 / (Keq * S1 * S2)) / (Ks1 * Ks2 * (1 + S1 / Ks1 + P1 / Kp1) * (1 + S2 / Ks2 + P2 / Kp2))
- v1sub(Vfmax, S, Ks) = Vfmax * S / (Ks * (1 + S / Ks))
- v2sub2prod_compinhib(Vfmax, Keq, S1, Ks1, S2, Ks2, P1, Kp1, P2, Kp2, I1, Ki1, I2, Ki2) = Vfmax * S1 * S2 * (1 - P1 * P2 / (Keq * S1 * S2)) / (Ks1 * Ks2 * (1 + S1 / Ks1 + P1 / Kp1) * (1 + S2 / Ks2 + P2 / Kp2 + I1 / Ki1 + I2 / Ki2))
- mass_action_rev(k1, S, k2, P) = k1 * S - k2 * P
- v1sub1prod(Vfmax, Keq, S, Ks, P, Kp) = Vfmax * S * (1 - P / (Keq * S)) / (Ks * (1 + S / Ks + P / Kp))
- mass_action_irrev(k, S) = k * S